Hub genes within co-expression modules, including their functional annotations and putative interactions
Gene regulatory and co-expression networks reveal novel hub genes and regulatory mechanisms in rapeseed (Brassica napus L.) under drought stress. Masoud Shahsavari, et al. Sci Rep. 2026;16(NA). PMC12847869, F8

Overview of hub genes within co-expression modules, including their functional annotations and putative interactions. (a) Brown module network. Green and red dashed lines represent gene induction and inhibition relationships, respectively, while solid black lines denote potential functional interactions. Network model of brown module hub gene interactions in Brassica napus under drought stress, illustrating the coordinated co-expression that enhances stress adaptation. ABA Signaling serves as the central regulatory hub, influencing multiple downstream genes involved in drought tolerance. RAB18, a key ABA-responsive gene, modulates stomatal function and LD dynamics, facilitating water retention. LTP4 complements RAB18 by regulating lipid transfer and also enhancing ROS detoxification via antioxidant enzymes. AITR4 functions as a feedback regulator within the ABA signaling pathway, preventing excessive stomatal closure and optimizing energy allocation. LEA30 contributes to stomatal regulation by modulating density and closure, further reducing transpiration. Structural stability is maintained by AT4G01985 and EXLB1, which reinforce the cell wall through lignin deposition and extensibility modulation, respectively. DAA1 ensures cellular homeostasis by supporting protein folding and membrane integrity under stress. Collectively, these genes form an integrated network that enhances drought resilience by balancing water conservation, oxidative stress reduction, structural reinforcement, and energy management. (b) Black and cyan module networks. Functional annotations reflect biological roles when genes are downregulated under stress conditions. Green and red dashed lines indicate induction and inhibition effects associated with target gene downregulation, respectively, with solid black lines representing putative functional interactions. Under drought stress, rapeseed downregulates several hub genes to reallocate resources toward more critical drought-responsive pathways. Suppression of MIK2 alleviates its inhibition on calcium signaling, thereby facilitating enhanced ROS scavenging and osmoprotectant accumulation. Similarly, reduced expression of PCS1 and ABCC3 minimizes the energy-intensive process of heavy metal detoxification, conserving glutathione for oxidative defense. Downregulation of CNGC3 limits excessive calcium influx, preserving ABA-mediated stomatal regulation and ROS balance, while decreased PEARLI 4 expression reflects a shift away from pathogen defense. Moreover, lower CRK24 levels enhance ABA-induced stomatal closure, and reduced GSTU24 expression suggests that redundant GST isoenzymes may compensate for ROS detoxification. Together, these changes represent a strategic metabolic reconfiguration that prioritizes water conservation and stress adaptation under drought conditions

Candidate Homo sapiens genes, from OCR of the figure and alias matching: RAB18, ABCC3
